# Psychomotor Impairment
Organism: Homo sapiens
Source: DisGeNet, disease

Members (7):
ABAT, CRH, ERCC6, FOLR1, MECP2, RPS6KA3, VDAC1